BCL10: innate immunity interactions
Curated in InnateDB. Organism: Homo sapiens.

BCL10 interacts with AKT1 (physical association). coimmunoprecipitation, epithelial cell, breast adenocarcinoma cell line, PMID 16280327; pull down, epithelial cell, breast adenocarcinoma cell line, PMID 16280327; affinity chromatography technology, PMID 16280327
BCL10 interacts with BCL3 (physical association). coimmunoprecipitation, epithelial cell, breast adenocarcinoma cell line, PMID 16280327; pull down, epithelial cell, breast adenocarcinoma cell line, PMID 16280327; affinity chromatography technology, PMID 16280327; anti bait coimmunoprecipitation, natural killer cell, lymphoma cell line, PMID 20235165
BCL10 interacts with Card11 (physical association). anti tag coimmunoprecipitation, kidney cell line, PMID 18625728
BCL10 interacts with RAD50 (physical association). confocal microscopy, dendritic cell, bone marrow-derived dendritic cell, PMID 24777530
BCL10 interacts with RELA (physical association). chromatin immunoprecipitation assays, epithelial cell, breast adenocarcinoma cell line, PMID 16280327; electrophoretic mobility supershift assay, epithelial cell, breast adenocarcinoma cell line, PMID 16280327; electrophoretic mobility shift assay, PMID 16280327
BCL10 physically associates with BCL10 (physical association). pull down, T cell, T-lymphocyte cell line, PMID 14695475; affinity chromatography technology, PMID 16775419; affinity chromatography technology, PMID 21896478
CARD10 interacts with BCL10 (physical association). two hybrid, kidney cell line, PMID 11259443; coimmunoprecipitation, kidney cell line, PMID 11259443; pull down, PMID 11259443; affinity chromatography technology, PMID 11259443
CARD11 physically interacts with BCL10 (physical interaction). coimmunoprecipitation, T cell, T-lymphocyte cell line, PMID 12154360; anti tag coimmunoprecipitation, kidney cell line, PMID 12154360; two hybrid, PMID 11278692; pull down, PMID 11278692
CARD9 interacts with BCL10 (physical association). coimmunoprecipitation, monocyte, peripheral blood, PMID 11053425; pull down, PMID 11053425; affinity chromatography technology, PMID 11053425
Complex of 3 interactors (physical association). anti bait coimmunoprecipitation, monocyte, peripheral blood, PMID 22423967
Complex of 3 interactors (physical association). coimmunoprecipitation, T cell, T-lymphocyte cell line, PMID 17189706
Complex of 3 interactors (physical association). coimmunoprecipitation, macrophage, ascites, PMID 16831874
IKBKG interacts with BCL10 (physical association). pull down, T cell, T-lymphocyte cell line, PMID 14695475; coimmunoprecipitation, T cell, T-lymphocyte cell line, PMID 14695475
MALT1 interacts with BCL10 (physical association). pull down, T cell, T-lymphocyte cell line, PMID 14695475; coimmunoprecipitation, T cell, T-lymphocyte cell line, PMID 14695475; coimmunoprecipitation, B cell, B-lymphoblastoid cell line, PMID 11090634; two hybrid, PMID 11090634; affinity chromatography technology, PMID 19279678; affinity chromatography technology, PMID 11090634; affinity chromatography technology, PMID 19444310; affinity chromatography technology, PMID 20551178; affinity chromatography technology, PMID 21513986; affinity chromatography technology, PMID 18806265; affinity chromatography technology, PMID 11262391; affinity chromatography technology, PMID 17189706; affinity chromatography technology, PMID 23690623; affinity chromatography technology, PMID 24130731; anti bait coimmunoprecipitation, PMID 19118383
MALT1 physically interacts with BCL10 (physical interaction). coimmunoprecipitation, T cell, T-lymphocyte cell line, PMID 18223652; two hybrid, PMID 11090634; pull down, PMID 11090634; affinity chromatography technology, PMID 14695475; fluorescent resonance energy transfer, PMID 18806265
MAP2K7 physically interacts with BCL10 (physical interaction). coimmunoprecipitation, T cell, T-lymphocyte cell line, PMID 17189706
MAP3K7 physically interacts with BCL10 (physical interaction). coimmunoprecipitation, T cell, T-lymphocyte cell line, PMID 17189706
MAPK9 physically interacts with BCL10 (physical interaction). coimmunoprecipitation, T cell, T-lymphocyte cell line, PMID 17189706; anti tag coimmunoprecipitation, kidney cell line, PMID 17189706
Phosphorylation of BCL10 by AKT1 (phosphorylation reaction; AKT1 as enzyme, BCL10 as enzyme target). protein kinase assay, epithelial cell, breast adenocarcinoma cell line, PMID 16280327
RELA interacts with BCL10 (physical association). antisense oligonucleotides, epithelial cell, colonic mucosa, PMID 22579587; chromatin immunoprecipitation assay, epithelial cell, colonic mucosa, PMID 22579587
RELB interacts with BCL10 (physical association). antisense oligonucleotides, epithelial cell, colonic mucosa, PMID 22579587; chromatin immunoprecipitation assay, epithelial cell, colonic mucosa, PMID 22579587
TRAF6 physically interacts with BCL10 (physical interaction). coimmunoprecipitation, kidney cell line, PMID 16920630
UBE2N interacts with BCL10 (physical association). pull down, T cell, T-lymphocyte cell line, PMID 14695475; coimmunoprecipitation, T cell, T-lymphocyte cell line, PMID 14695475
UBE2V2 interacts with BCL10 (physical association). pull down, T cell, T-lymphocyte cell line, PMID 14695475; coimmunoprecipitation, T cell, T-lymphocyte cell line, PMID 14695475